Dimethyl sulfone + 2 Reduced FMN + 2 Oxygen <=> Methanesulfonic acid + Formaldehyde + 2 FMN + 2 H2O
KEGG reaction R10203

Equation
Dimethyl sulfone + 2 Reduced FMN + 2 Oxygen <=> Methanesulfonic acid + Formaldehyde + 2 FMN + 2 H2O

Compounds
* H2O (C00001, H2O)
* Oxygen (C00007, O2)
* FMN (C00061, C17H21N4O9P)
* Formaldehyde (C00067, CH2O)
* Reduced FMN (C01847, C17H23N4O9P)
* Dimethyl sulfone (C11142, C2H6O2S)
* Methanesulfonic acid (C11145, CH4SO3)

Substrate-product pairs
* FMN / Reduced FMN (RC00126)
* Formaldehyde / Dimethyl sulfone (RC02556)
* Dimethyl sulfone / Methanesulfonic acid (RC03080)

Pathways
* Sulfur metabolism (map00920)
* Metabolic pathways (map01100)

Enzymes
* dimethylsulfone monooxygenase (EC 1.14.14.35)

Orthologs
* dimethylsulfone monooxygenase (sfnG, K17228)

Comment
* FMNH2-dependent dimethyl sulfone monooxygenase
